farnesyl-diphosphate phosphohydrolase
KEGG reaction R08144

Equation
trans,trans-Farnesyl diphosphate + 2 H2O <=> (2E,6E)-Farnesol + 2 Orthophosphate

Compounds
* H2O (C00001, H2O)
* Orthophosphate (C00009, H3PO4)
* trans,trans-Farnesyl diphosphate (C00448, C15H28O7P2)
* (2E,6E)-Farnesol (C01126, C15H26O)

Substrate-product pairs
* trans,trans-Farnesyl diphosphate / (2E,6E)-Farnesol (RC00017)

Pathways
* Insect hormone biosynthesis (map00981)
* Metabolic pathways (map01100)

Modules
* Juvenile hormone biosynthesis, insects, farnesyl-PP => juvenile hormone III (M01047)

Enzymes
* (EC 3.1.3.-)

Orthologs
* farnesyl diphosphate phosphatase (FPPP, K21013)
